Microbiome engineered environment model is a Named Entity Recognition (NER) model that identifies and annotates the man-made environment of microbiome samples in texts. This is the final model version used to annotate metagenomics publications in Europe PMC and enrich metagenomics studies in MGnify with engineered metadata from literature. For more information, please refer to the following blogs: http://blog.europepmc.org/2020/11/europe-pmc-publications-metagenomics-annotations.html https://www.ebi.ac.uk/about/news/service-news/enriched-metadata-fields-mgnify-based-text-mining-associated-publications
Publication: A machine learning framework for discovery and enrichment of metagenomics metadata from open access publications. | Maaly Nassar, Alexander B Rogers, Francesco Talo', Santiago Sanchez, Zunaira Shafique, Robert D Finn, Johanna McEntyre | GigaScience , 8/ 2022 , Volume 11 , pages: giac077 , PubMed ID: 35950838

Format: Other

Annotations: is (1 statement); BioModels Database MODEL2202170004; isDescribedBy (1 statement); PubMed 35950838

This describes Nassar2022 - Microbiome engineered environment NER model (BioModels MODEL2202170004).